Organism: Homo sapiens

Ligands in cell-cell communication lists:
- LEAP2 (Liver-expressed antimicrobial peptide 2): listed by OmniPath ligrecextra; inhibition

Receptor: GHRL
Protein name: Appetite-regulating hormone